EC 1.3.99.4: 3-oxosteroid 1-dehydrogenase (BRENDA) (part 3 of 5)
Cloning in Mycolicibacterium neoaurum: gene kstD, DNA and amino acid sequence determination and analysis, phylogenetic tree, heterologous expression of the His-tagged enzyme, by low-temperature induction at 22°C, the recombinant protein appears partly as soluble protein [Wei 2010]; gene ksdD, phylogenetic analysis, expression in Bacillus subtilis strain 168 with 18fold higher activity compared to wild-type Mycobacterium neoaurum strain JC-12 [Zhang 2013]; gene ksdD, DNA and amino acid sequence determination and analysis, phylogenetic analysis and tree, recombinant overexpression of His-tagged enzyme in Escherichia coli strain BL21(DE3) [Wang 2017]; gene kstd, DNA and amino acid sequence determination and analysis, phylogenetic analysis and tree, recombinant overexpression of His-tagged enzyme in Escherichia coli strain BL21(DE3) [Wang 2017]; gene KSTD2, DNA and amino acid sequence determination and analysis, recombinant expression of N-terminally or C-terminally His-tagged enzyme in Escherichia coli strain BL21(DE3) [Zhang 2019]; isozyme KstD1, DNA and amino acid sequence determination and analysis, sequence comparisons of isozyme KstD1-3 and other KstD enzymes, phylogenetic analysis, quantitative RT-PCR enzyme expression analysis, recombinant expression in Escherichia coli strain BL21(DE3) and Bacillus subtilis strain 6051a, subcloning in Escherichia coli strain DH5alpha, isozyme KstD1 overexpression in the DELTAkstD1 deletion mutant strain [Zhang 2018]; isozyme KstD2, DNA and amino acid sequence determination and analysis, sequence comparisons of isozyme KstD1-3 and other KstD enzymes, phylogenetic analysis, quantitative RT-PCR enzyme expression analysis, recombinant expression in Escherichia coli strain BL21(DE3) and Bacillus subtilis strain 6051a, subcloning in Escherichia coli strain DH5alpha, isozyme KstD2 overexpression in the DELTAkstD1 deletion mutant strain [Zhang 2018]; isozyme KstD3, DNA and amino acid sequence determination and analysis, sequence comparisons of isozyme KstD1-3 and other KstD enzymes, phylogenetic analysis, quantitative RT-PCR enzyme expression analysis, recombinant expression in Escherichia coli strain BL21(DE3) and Bacillus subtilis strain 6051a, subcloning in Escherichia coli strain DH5alpha, isozyme KstD3 overexpression in the DELTAkstD1 deletion mutant strain [Zhang 2018]; recombinant expression of His-tagged wild-type and mutant enzymes in Escherichia coli strain BL21(DE3) [Qin 2017]
Purification in Mycolicibacterium neoaurum: recombinant His-tagged enzyme by nickel affinity chromatography [Wei 2010]; recombinant N-terminally or C-terminally His-tagged enzyme from Escherichia coli strain BL21(DE3) by nickel affinity chromatography and ultrafiltration [Zhang 2019]
Application in Mycolicibacterium neoaurum: synthesis (engineered enzyme mutants, in which KsdDM is inactivated or augmented, are useful for production of phytosterols 4-androstene-3,17-dione or 1,4-androstadiene-3,17-dione, circumventing the difficulty of separating 4-androstene-3,17-dione from 1,4-androstadiene-3,17-dione, a key bottleneck to the microbial transformation of phytosterols in industry) [Wei 2010]; synthesis (inactivation of KstD isoforms 1-3 leads to synthesis of about 6.02g/l of 9alpha-hydroxy-4-androstene-3,17-dione from 15 g/l of phytosterols. The product is mixed with 1.55 g/l of 4-androstene-3,17-dione as a major byproduct. Overexpression of the oxygenase component of 3-ketosteroid-9alpha-hydroxylase kshA, results in a yield of 9alpha-hydroxy-4-androstene-3,17-dione of 7.33 g/l) [Yao 2014]
Names used in Mycolicibacterium neoaurum: 3-ketosteroid-DELTA1-dehydrogenase [Wei 2010, Zhang 2013, Zhang 2019, Zhang 2018]; KsdDM [Wei 2010]; steroid-1-dehydrogenase [Wei 2010]; KsdD [Zhang 2013, Wang 2017, Qin 2017]; KSTD1 [Yao 2014, Zhang 2018]; KSTD2 [Yao 2014, Zhang 2019, Zhang 2018]; KSTD3 [Yao 2014, Zhang 2018]; MnKstD1 [Wang 2017]; MnKstD2 [Wang 2017]; MsKstD4 [Wang 2017]; KstD [Zhang 2018]; 3-ketosteroid-DELTA1-dehydrogenases [Qin 2017]

Protein in Mycolicibacterium smegmatis: studied in [Brzostek 2005]; MSMEG_2867 (A0QW99), MSMEG_4864 (A0R1T2), MSMEG_4870 (A0R1T7) [Wang 2017]; ksdD (A0R4S9) (6 KstD isozymes) [Kreit 2019]
Natural substrates and products in Mycolicibacterium smegmatis: a 3-oxosteroid + acceptor -> a 3-oxo-delta1-steroid + reduced acceptor [Wang 2017, Kreit 2019]; 4-androstene-3,17-dione + acceptor -> 1,4-androstadiene-3,17-dione + reduced acceptor [Kreit 2019]
Substrates and products in Mycolicibacterium smegmatis: cholesterol + acceptor -> ? (KsdD2 exhibits low but detectable activity in the cholesterol degradation process) [Brzostek 2005]; 11beta,17alpha,21-trihydroxypregn-4-ene-3,20-dione + 2,6-dichlorphenolindophenol -> 1,4-pregnene-17alpha,21-diol-3,11,20-trione + reduced 2,6-dichlorphenolindophenol (hydrocortisone) [Wang 2017]; 11beta,17alpha,21-trihydroxypregn-4-ene-3,20-dione + acceptor -> 1,4-pregnene-17alpha,21-diol-3,11,20-trione + reduced acceptor (hydrocortisone) [Wang 2017]; 11beta,17alpha,21-trihydroxypregn-4-ene-3,20-dione + phenazine methosulfate -> 1,4-pregnene-17alpha,21-diol-3,11,20-trione + reduced phenazine methosulfate (hydrocortisone) [Wang 2017]; 11beta,17alpha,21-trihydroxypregn-4-ene-3,20-dione acetate + acceptor -> 1,4-pregnene-17alpha,21-diol-3,11,20-trione acetate + reduced acceptor (hydrocortisone) [Wang 2017]; 11beta,17alpha,21-trihydroxypregn-4-ene-3,20-dione acetate + acceptor -> 1,4-pregnene-17alpha,21-diol-3,11,20-trione acetate + reduced acceptor (hydrocortisone acetate) [Wang 2017]; 17alpha-hydroxypregn-4-ene-3,20-dione + acceptor -> ? + reduced acceptor [Wang 2017]; 21-acetoxy-pregna-4,9(11),16-triene-3,20-dinone + acceptor -> ? + reduced acceptor [Wang 2017]; 21-chloro-17-hydroxy-pregna-4,9(11)-diene-3,20-dione + acceptor -> ? + reduced acceptor [Wang 2017]; 4-androsten-3-one-5-ene-17-carboxylic acid + acceptor -> ? + reduced acceptor [Wang 2017]; 4-androstene-3,17-dione + acceptor -> 1,4-androstadiene-3,17-dione + reduced acceptor [Wang 2017]; 9alpha-hydroxy-4-androstene-3,17-dione + acceptor -> 9alpha-hydroxy-1,4-androstadiene 3,17-dione + reduced acceptor [Wang 2017]; androst-4,9(11)-diene-3,17-dione + acceptor -> ? + reduced acceptor [Wang 2017]; cortexolone + 2,6-dichlorophenol-indophenol -> ? + reduced 2,6-dichlorophenol-indophenol [Wang 2017]; cortisone + acceptor -> ? + reduced acceptor [Wang 2017]; the purified KstD from Mycobacterium smegmatis mc2155 displays high catalytic efficiency toward hydrocortisone, progesterone, and 9alpha-hydroxy-4-androstene-3,17-dione (9-OH-AD), and has highest affinity toward 9-OH-AD. 4-Androstene-3,17-dione is a good substrate. Substrate specificity, overview. Assay method evaluation and optimization. No or poor activity with 11beta,17-dihydroxy-6alpha-methyl-pregn-4-ene-3,20-dione and anecortave [Wang 2017]; pregna-4,9(11),16-triene-3,20-dione + acceptor -> ? + reduced acceptor [Wang 2017]; progesterone + acceptor -> pregna-1,4-diene-3,20-dione + reduced acceptor [Wang 2017]
Substrates and products in Mycolicibacterium smegmatis: testosterone + 2,6-dichlorophenol-indophenol -> 17beta-hydroxyandrost-1,4-diene-3-one + reduced 2,6-dichlorophenol-indophenol [Wang 2017]
Cofactors in Mycolicibacterium smegmatis: FAD [Brzostek 2005]; 2,6-dichlorophenolindophenol [Wang 2017]; phenazine methosulfate (preferred cofactor) [Wang 2017]
KM in Mycolicibacterium smegmatis: 0.0369 mM for 9alpha-hydroxy-4-androstene-3,17-dione (pH 8.0, 25°C) [Wang 2017]; 0.0373 mM for 21-acetoxy-pregna-4,9(11),16-triene-3,20-dinone (pH 8.0, 25°C) [Wang 2017]; 0.0401 mM for 11beta,17alpha,21-trihydroxypregn-4-ene-3,20-dione (pH 8.0, 25°C) [Wang 2017]; 0.0667 mM for progesterone (pH 8.0, 25°C) [Wang 2017]; 0.0707 mM for testosterone (pH 8.0, 25°C) [Wang 2017]; 0.075 mM for pregna-4,9(11),16-triene-3,20-dione (pH 8.0, 25°C) [Wang 2017]; 0.0853 mM for cortisone (pH 8.0, 25°C) [Wang 2017]; 0.0917 mM for 17alpha-hydroxypregn-4-ene-3,20-dione (pH 8.0, 25°C) [Wang 2017]; 0.0933 mM for cortexolone (pH 8.0, 25°C) [Wang 2017]; 0.0985 mM for 21-chloro-17-hydroxy-pregna-4,9(11)-diene-3,20-dione (pH 8.0, 25°C) [Wang 2017]; 0.1003 mM for 11beta,17alpha,21-trihydroxypregn-4-ene-3,20-dione acetate (pH 8.0, 25°C) [Wang 2017]; 0.1385 mM for 4-androstene-3,17-dione (pH 8.0, 25°C) [Wang 2017]; 0.2102 mM for 4-androsten-3-one-5-ene-17-carboxylic acid (pH 8.0, 25°C) [Wang 2017]; 0.2121 mM for androst-4,9(11)-diene-3,17-dione (pH 8.0, 25°C) [Wang 2017]
kcat in Mycolicibacterium smegmatis: 10.2 s-1 for androst-4,9(11)-diene-3,17-dione (pH 8.0, 25°C) [Wang 2017]; 13.7 s-1 for 21-acetoxy-pregna-4,9(11),16-triene-3,20-dinone (pH 8.0, 25°C) [Wang 2017]; 14.4 s-1 for pregna-4,9(11),16-triene-3,20-dione (pH 8.0, 25°C) [Wang 2017]; 51.5 s-1 for 4-androstene-3,17-dione (pH 8.0, 25°C) [Wang 2017]; 52.2 s-1 for cortisone (pH 8.0, 25°C) [Wang 2017]; 58.7 s-1 for 9alpha-hydroxy-4-androstene-3,17-dione (pH 8.0, 25°C) [Wang 2017]; 60.3 s-1 for 11beta,17alpha,21-trihydroxypregn-4-ene-3,20-dione (pH 8.0, 25°C) [Wang 2017]; 63.5 s-1 for 21-chloro-17-hydroxy-pregna-4,9(11)-diene-3,20-dione (pH 8.0, 25°C) [Wang 2017]; 77.2 s-1 for 11beta,17alpha,21-trihydroxypregn-4-ene-3,20-dione acetate (pH 8.0, 25°C) [Wang 2017]; 77.5 s-1 for testosterone (pH 8.0, 25°C) [Wang 2017]; 94.1 s-1 for 4-androsten-3-one-5-ene-17-carboxylic acid (pH 8.0, 25°C) [Wang 2017]; 94.2 s-1 for cortexolone (pH 8.0, 25°C) [Wang 2017]; 110.4 s-1 for 17alpha-hydroxypregn-4-ene-3,20-dione (pH 8.0, 25°C) [Wang 2017]; 127.8 s-1 for progesterone (pH 8.0, 25°C) [Wang 2017]
kcat/KM in Mycolicibacterium smegmatis: 6-12 mM-1 s-1 for cortisone (pH 8.0, 25°C) [Wang 2017]; 48.1 mM-1 s-1 for androst-4,9(11)-diene-3,17-dione (pH 8.0, 25°C) [Wang 2017]; 192 mM-1 s-1 for pregna-4,9(11),16-triene-3,20-dione (pH 8.0, 25°C) [Wang 2017]; 367.3 mM-1 s-1 for 21-acetoxy-pregna-4,9(11),16-triene-3,20-dinone (pH 8.0, 25°C) [Wang 2017]; 371.8 mM-1 s-1 for 4-androstene-3,17-dione (pH 8.0, 25°C) [Wang 2017]; 447.7 mM-1 s-1 for 4-androsten-3-one-5-ene-17-carboxylic acid (pH 8.0, 25°C) [Wang 2017]; 644.7 mM-1 s-1 for 21-chloro-17-hydroxy-pregna-4,9(11)-diene-3,20-dione (pH 8.0, 25°C) [Wang 2017]; 769.7 mM-1 s-1 for 11beta,17alpha,21-trihydroxypregn-4-ene-3,20-dione acetate (pH 8.0, 25°C) [Wang 2017]; 1009.6 mM-1 s-1 for cortexolone (pH 8.0, 25°C) [Wang 2017]; 1096.2 mM-1 s-1 for testosterone (pH 8.0, 25°C) [Wang 2017]; 1203.9 mM-1 s-1 for 17alpha-hydroxypregn-4-ene-3,20-dione (pH 8.0, 25°C) [Wang 2017]; 1503.7 mM-1 s-1 for 11beta,17alpha,21-trihydroxypregn-4-ene-3,20-dione (pH 8.0, 25°C) [Wang 2017]; 1590.8 mM-1 s-1 for 9alpha-hydroxy-4-androstene-3,17-dione (pH 8.0, 25°C) [Wang 2017]; 1916 mM-1 s-1 for progesterone (pH 8.0, 25°C) [Wang 2017]
Function in Mycolicibacterium smegmatis: physiological function (aerobic degradation of the sterol tetracyclic nucleus by microorganisms comprises the catabolism of A/B-rings, followed by that of C/D-rings. B-ring rupture at the C9,10-position is a key step involving 3-ketosteroid DELTA1-dehydrogenase (KstD) and 3-ketosteroid 9alpha-hydroxylase (KstH). Their activities lead to the aromatization of C4,5-en-containing A-ring causing the rupture of B-ring. C4,5alpha-hydrogenated 3-ketosteroid can be produced by the growing microorganism containing a 5alpha-reductase. In this case, the microorganism synthesizes, in addition to KstD and KstH, a 3-ketosteroid DELTA4-(5alpha)-dehydrogenase (Kst4D) in order to produce the A-ring aromatization, and consequently B-ring rupture. KstD and Kst4D are FAD-dependent oxidoreductases. KstH is composed of a reductase and a monooxygenase. This last component is the catalytic unit, it contains a Rieske-[2Fe-2S] center with a non-heme mononuclear iron in the active site. The characterized KstDs are active on 3-ketosteroids containing a short C17-chain or devoid of this chain. C-4,5-hydrogenated 3-ketosteroids are substrates, only if they are of the 5alpha-configuration) [Kreit 2019]
Variants in Mycolicibacterium smegmatis: targeted disruption of the MSMEG5898 (ksdD-1) gene, but not the MSMEG4855 (ksdD-2) gene, results in partial inactivation of the cholesterol degradation pathway and accumulation of the intermediate 4-androstene-3,17-dione, reversible by the introduction of the wild-type ksdD-1 gene into deltaksdD-1 or overexpression of ksdD-2 [Brzostek 2005]
Subunits in Mycolicibacterium smegmatis: x * 55200, recombinant enzyme, SDS-PAGE, x * 54806, sequence calculation [Wang 2017]
pH optimum in Mycolicibacterium smegmatis: 8 (recombinant enzyme) [Wang 2017]; 8 (assay at) [Wang 2017]
Temperature optimum in Mycolicibacterium smegmatis: 25 °C (recombinant enzyme) [Wang 2017]; 30 °C (assay at) [Wang 2017]
Storage in Mycolicibacterium smegmatis: 4°C, purified recombinant enzyme, stable in 50 mM Tris-HCl, pH 8.0, for at least 2 weeks [Wang 2017]
Cloning in Mycolicibacterium smegmatis: into the pJam2 expression vector under the acetamidase promoter and introduced into the deltaksdD-1 mutant [Brzostek 2005]; gene kstd, DNA and amino acid sequence determination and analysis, phylogenetic analysis and tree, recombinant overexpression of His-tagged enzyme in Escherichia coli strain BL21(DE3) [Wang 2017]; gene kstd2, DNA and amino acid sequence determination and analysis, phylogenetic analysis and tree, recombinant overexpression of His-tagged enzyme in Escherichia coli strain BL21(DE3) [Wang 2017]; gene kstd3, DNA and amino acid sequence determination and analysis, phylogenetic analysis and tree, recombinant overexpression of His-tagged enzyme in Escherichia coli strain BL21(DE3) [Wang 2017]
Purification in Mycolicibacterium smegmatis: recombinant His-tagged enzyme from Escherichia coli strain BL21(DE3) by nickel affinity chromatography [Wang 2017]
Application in Mycolicibacterium smegmatis: ksdD-1 and ksdD-2 display respectively high (78%) and low (33%) amino acid sequence identity with the putative ksdD gene of Mycobacterium tuberculosis [Brzostek 2005]; synthesis (recombinant enzyme application potential of the former in the synthesis of prednisolone, method evaluation and optimization) [Wang 2017]
Names used in Mycolicibacterium smegmatis: 3-ketosteroid delta1-dehydrogenase [Brzostek 2005, Kreit 2019]; KsdD1 [Brzostek 2005]; KsdD2 [Brzostek 2005]; 3-ketosteroid-DELTA1-dehydrogenase [Wang 2017]; KstD [Wang 2017, Kreit 2019]; MsKstD1 [Wang 2017]; MsKstD2 [Wang 2017]; MsKstD3 [Wang 2017]

Protein in Sterolibacterium denitrificans: acmB (A9XWD7) (a single enzyme) [Kreit 2019]; A0A656Z7Q3, acmB (A9XWD7) [Wojcik 2021]; acmB (A9XWD7) [D'Arcy 2019]
Reaction and mechanism in Sterolibacterium denitrificans: a 3-oxosteroid + acceptor = a 3-oxo-DELTA1-steroid + reduced acceptor (ping-pong bi bi mechanism) [Wojcik 2021]
Natural substrates and products in Sterolibacterium denitrificans: 4-androstene-3,17-dione + acceptor -> 1,4-androstadiene-3,17-dione + reduced acceptor [Kreit 2019, Wojcik 2021]; a 3-oxosteroid + acceptor -> a 3-oxo-delta1-steroid + reduced acceptor [Kreit 2019, D'Arcy 2019]; 4-cholesten-3-one + 2,6-dichlorophenol-indophenol -> ? + reduced acceptor [Wojcik 2021]; androst-4-ene-3,17-dione + acceptor -> androsta-1,4-diene-3,17-dione + reduced acceptor [D'Arcy 2019]
Substrates and products in Sterolibacterium denitrificans: 25-hydroxycholest-4-en-3-one + acceptor -> ? + reduced acceptor [Kreit 2019]; 4-cholesten-3-one + acceptor -> ? + reduced acceptor [Kreit 2019]; the recombinant enzyme is active with various 3-ketosteroids, including exceptionally the bulky side chain-containing steroids, 4-cholesten-3-one and 25-hydroxycholest-4-en-3-one [Kreit 2019]; 6-dehydrotestosterone acetate + 2,6-dichlorophenol-indophenol -> ? + reduced 2,6-dichlorophenol-indophenol [Wojcik 2021]; androstanolone + acceptor -> ? + reduced acceptor [Wojcik 2021]; diosgenone + acceptor -> ? + reduced acceptor [Wojcik 2021]; enzyme substrate specificity, structure-function analysis. Conversion of 4-androstene-3,17-dione and cholest-4-en-3-one by isozyme AcmB2 proceeds at a similar rate. KSTDs catalyze regio- and stereoselective dehydrogenation between C1 and C2 atoms of steroid ring A. AcmB2 shows ability to catalyze DELTA1-dehydrogenation of steroids with the aliphatic side chain on the C17 position [Wojcik 2021]; enzyme substrate specificity, structure-function analysis. KSTDs catalyze regio- and stereoselective dehydrogenation between C1 and C2 atoms of steroid ring A. AcmB shows ability to catalyze DELTA1-dehydrogenation of steroids with the aliphatic side chain on the C17 position. AcmB indeed exhibits a significantly higher affinity to cholest-4-en-3-one than to 4-androstene-3,17-dione [Wojcik 2021]; progesterone + 2,6-dichlorophenol-indophenol -> pregna-1,4-diene-3,20-dione + reduced 2,6-dichlorophenol-indophenol [Wojcik 2021]; testosterone propionate + 2,6-dichlorophenol-indophenol -> 17beta-hydroxyandrost-1,4-diene-3-one propionate + reduced 2,6-dichlorophenol-indophenol [Wojcik 2021]; 3-ketosteroid DELTA1-dehydrogenase (DELTA1-KstD) catalyzes the C-1 and C-2 desaturation of ring A [D'Arcy 2019]; pregn-4-ene-3,20-dione + acceptor -> pregn-1,4-diene-3,20-dione + reduced acceptor [D'Arcy 2019]
Cofactors in Sterolibacterium denitrificans: FAD [Kreit 2019]; 2,6-dichlorophenolindophenol (DCPIP) [Wojcik 2021]
Activators (+) in Sterolibacterium denitrificans: 2-hydroxypropyl-beta-cyclodextrin (HBC, solubilizes and activates. The addition of solubilizing agent causes AcmB to exhibit a higher affinity to cholest-4-en-3-one than to 4-androstene-3,17-dione) [Wojcik 2021]
KM in Sterolibacterium denitrificans: steady-state kinetics, kinetic model [Wojcik 2021]; 0.0237 mM for 4-Cholesten-3-one (pH 6.5, 30°C, recombinant enzyme) [Wojcik 2021]; 0.0373 mM for 2,6-dichlorophenol-indophenol (pH 6.5, 30°C, recombinant enzyme, with 4-cholest-3-one) [Wojcik 2021]; 0.2235 mM for 2,6-dichlorophenol-indophenol (pH 6.5, 30°C, recombinant enzyme, with 4-androstene-3,17-dione) [Wojcik 2021]; 0.5292 mM for 4-androstene-3,17-dione (pH 6.5, 30°C, recombinant enzyme) [Wojcik 2021]
kcat in Sterolibacterium denitrificans: 5.8 s-1 for 4-Cholesten-3-one (pH 6.5, 30°C, recombinant enzyme) [Wojcik 2021]; 46.1 s-1 for 4-androstene-3,17-dione (pH 6.5, 30°C, recombinant enzyme) [Wojcik 2021]
kcat/KM in Sterolibacterium denitrificans: 87.1 mM-1 s-1 for 4-androstene-3,17-dione (pH 6.5, 30°C, recombinant enzyme) [Wojcik 2021]
Function in Sterolibacterium denitrificans: physiological function (aerobic degradation of the sterol tetracyclic nucleus by microorganisms comprises the catabolism of A/B-rings, followed by that of C/D-rings. B-ring rupture at the C9,10-position is a key step involving 3-ketosteroid DELTA1-dehydrogenase (KstD) and 3-ketosteroid 9alpha-hydroxylase (KstH). Their activities lead to the aromatization of C4,5-en-containing A-ring causing the rupture of B-ring. C4,5alpha-hydrogenated 3-ketosteroid can be produced by the growing microorganism containing a 5alpha-reductase. In this case, the microorganism synthesizes, in addition to KstD and KstH, a 3-ketosteroid DELTA4-(5alpha)-dehydrogenase (Kst4D) in order to produce the A-ring aromatization, and consequently B-ring rupture. KstD and Kst4D are FAD-dependent oxidoreductases. KstH is composed of a reductase and a monooxygenase. This last component is the catalytic unit, it contains a Rieske-[2Fe-2S] center with a non-heme mononuclear iron in the active site. The characterized KstDs are active on 3-ketosteroids containing a short C17-chain or devoid of this chain. C-4,5-hydrogenated 3-ketosteroids are substrates, only if they are of the 5alpha-configuration) [Kreit 2019]; evolution (3-oxosteroid DELTA1-dehydrogenases are found in a large variety of microorganisms, especially in bacteria belonging to the phylum Actinobacteria) [Wojcik 2021]; three-dimensional structure of a 3-oxosteroid DELTA1-dehydrogenase and structure-function analysis, enzyme reaction mechanism analysis, overview [Wojcik 2021]; physiological function (3-oxosteroid DELTA1-dehydrogenases (DELTA1-KSTDs) are FAD-dependent enzymes that catalyze the introduction of a double bond between the C1 and C2 atoms of the A-ring of 3-ketosteroid substrates. They play a critical role in the early steps of the degradation of the steroid core. Enzyme DELTA1-KSTD is also essential for steroid ring opening under anaerobic conditions) [Wojcik 2021]
Localisation in Sterolibacterium denitrificans: membrane (enzyme AcmB is located on the cytoplasmic side of the inner membranes of Sterolibacterium denitrificans) [Wojcik 2021]
Variants in Sterolibacterium denitrificans: development of a synthetic 3-ketosteroid DELTA1-dehydrogenase (DELTA1-KstDA) for the generation of a catabolic pathway enabling cholesterol degradation in human cells. Coexpression with cholesterol-3-hydroxy-dehydrogenase (CholD) and 3-oxosteroid-9alpha-hydroxylase (Kst-9alphaH). CholD activity catalyzes the generation of a C-3 ketone, which is needed for DELTA1-KstD activity, which introduces a double bond between the C-1 and C-2 atoms of 3-oxosteroids. Cholesterol catabolism pathway in Actinomycetes, overview [D'Arcy 2019]
Subunits in Sterolibacterium denitrificans: x * 62000, recombinant enzyme, SDS-PAGE [Kreit 2019]
pH optimum in Sterolibacterium denitrificans: 6.5 [Wojcik 2021]; 6.5 (assay at) [Wojcik 2021]
Temperature optimum in Sterolibacterium denitrificans: 30 °C [Wojcik 2021]; 30 °C (assay at) [Wojcik 2021]
Cloning in Sterolibacterium denitrificans: gene acmB, recombinant expression in Escherichia coli [Kreit 2019]; gene amcB, recombinant enzyme expression in Escherichia coli [Wojcik 2021]; gene kstD, DNA and amino acid sequence determination and analysis, recombinant expression in Escherichia coli strain XL10-Gold [Wojcik 2021]; gene acmB, a synthetic DELTA1-KstD, developed based on the AcmB gene of Sterolibacterium denitrificans, stable recombinant expression in Escherichia coli and in human Hep-3B and U-937 cells. The enzyme, when expressed in human cells, introduces a double bond between the C-1 and C-2 atoms of 3-oxosteroids. This represents an integral step needed for cholestane A-ring aromatization and B-ring opening for which humans have no known orthologue, coexpression with cholesterol-3-hydroxy-dehydrogenase (CholD) and 3-oxosteroid-9alpha-hydroxylase (Kst-9alphaH) [D'Arcy 2019]
Purification in Sterolibacterium denitrificans: recombinant enzyme from Escherichia coli [Wojcik 2021]; recombinant enzyme from Escherichia coli strain XL10-Gold [Wojcik 2021]
Application in Sterolibacterium denitrificans: 3-oxosteroid DELAT1-dehydrogenases are of particular interest for the etiology of some infectious diseases, for the production of starting materials for the pharmaceutical industry, and for environmental bioremediation applications [Wojcik 2021]; molecular biology (development of a synthetic 3-ketosteroid DELTA1-dehydrogenase for the generation of a catabolic pathway enabling cholesterol degradation in human cells) [D'Arcy 2019]
Names used in Sterolibacterium denitrificans: 3-ketosteroid delta1-dehydrogenase [Kreit 2019, Wojcik 2021, D'Arcy 2019]; AcmB [Kreit 2019, Wojcik 2021, D'Arcy 2019]; KstD [Kreit 2019, Wojcik 2021]; AcmB2 [Wojcik 2021]; cholest-4-en-3-one DELTA1-dehydrogenase [Wojcik 2021]; DELTA1-KstD [Wojcik 2021, D'Arcy 2019]; DELTA1-KstDA [D'Arcy 2019]

Protein in Gordonia rubripertincta: inducible [Itagaki 1990a]; studied in [Itagaki 1990b, Kreit 2019]
Natural substrates and products in Gordonia rubripertincta: 3-oxosteroid + acceptor -> 3-oxo-DELTA1-steroid + reduced acceptor (key catalyst in microbial steroid metabolism) [Itagaki 1990b]; 4-androstene-3,17-dione + acceptor -> 1,4-androstadiene-3,17-dione + reduced acceptor [Kreit 2019]; a 3-oxosteroid + acceptor -> a 3-oxo-delta1-steroid + reduced acceptor [Kreit 2019]
Substrates and products in Gordonia rubripertincta: 11-deoxy-17alpha-hydroxycorticosterone + acceptor -> 17,21-dihydroxypregna-1,4-diene-3,20-dione + reduced acceptor (4-pregnene-17alpha,21-diol-3,20-dione) [Itagaki 1990a]; 11alpha-hydroxyprogesterone + acceptor -> 11alpha-hydroxy-1,4-pregnene-3,20-dione + reduced acceptor (4-pregnene-11alpha-ol-3,20-dione) [Itagaki 1990a]; 11beta-hydroxy-4-androstene-3,17-dione + acceptor -> 11beta-hydroxy-1,4-androstene-3,17-dione + reduced acceptor [Itagaki 1990a]; 11beta-hydroxytestosterone + acceptor -> 11beta,17beta-dihydroxyandrost-1,4-diene-3-one + reduced acceptor (4-androstene-11beta,17beta-diol-3-one) [Itagaki 1990a]; 19-nor-4-androstene-3,17-dione + acceptor -> 19-nor-1,4-androstene-3,17-dione + reduced acceptor (4-estren-3,17-dione) [Itagaki 1990a]; 19-nortestosterone + acceptor -> 17beta-hydroxy-1,4-estrene-3-one + reduced acceptor (4-estren-17beta-ol-3-one) [Itagaki 1990a]; 4-androstene-3,17-dione + acceptor -> 1,4-androstene-3,17-dione + reduced acceptor [Itagaki 1990a]; androsterone + acceptor -> 3-alpha-hydroxy-1-androstene-17-one + reduced acceptor (4-androstene-3,11,17-trione) [Itagaki 1990a]; corticosterone + acceptor -> 1,4-pregnene-17alpha,21-diol-3,20-dione + reduced acceptor (4-pregnene-11beta,21-diol-3,20-dione) [Itagaki 1990a]; cortisone + acceptor -> 1,4-pregnene-17alpha,21-diol-3,11,20-trione + reduced acceptor (4-pregnene-17alpha,21-diol-3,11,20-trione) [Itagaki 1990a]; hydrocorticosterone + acceptor -> 1,4-pregnene-11beta,17alpha,21-triol-3,20-dione + reduced acceptor (4-pregnene-11beta,17alpha,21triol-3,20-dione) [Itagaki 1990a]; acceptor: phenazine methosulfate [Itagaki 1990a]; acceptor: O2 [Itagaki 1990a, Itagaki 1990b]; not: 3beta-hydroxysteroid, no electron acceptor: NADP+, K3Fe(CN)6, cytochrome c, 3-ketosteroids with a 11alpha- or 11beta-hydroxyl group are oxidized at slow rate, catalyzes aromatization of the A-ring of 19-nortestosterone and 19-norandrostenedione to produce estradiol and estrone, 19-hydroxytestosterone, 19-hydroxyandrosterone, 19-hydroxyandrostenedione and 19-oxotestosterone are converted to the respective phenolic steroids with cleavage of the C10 side-chain [Itagaki 1990a]; testololactone + acceptor -> D-homo-17alpha-oxoandrosta-1,4-diene-3,17-one + reduced acceptor (D-homo-17a-oxoandrost-4-ene-3,17-dione) [Itagaki 1990a]; the purified KstD catalyzes hydrogen transfer from 3-keto-4-ene-steroid (donor) into 3-keto-1,4-diene-steroid (acceptor), e.g. progesterone to 1,4-androstadiene-3,17-dione (ADD). The transhydrogenation reaction reaches equilibrium, and obeys to a typical ping-pong mechanism in which the donor is the first substrate, while the acceptor is the second. The transhydrogenation turnover number is of the same magnitude as that of the C1,2-dehydrogenation [Kreit 2019]
Cofactors in Gordonia rubripertincta: FAD (contains 1 mol of flavin adenine dinucleotide per mol of protein) [Itagaki 1990a]; FAD (flavoenzyme) [Itagaki 1990b]; phenazine methosulfate (PMS) [Kreit 2019]
Activators (+) in Gordonia rubripertincta: O2 (the DELTA1-dehydrogenation of 3-keto-4-en-steroid with KstD, purified from Nocardia corallina, is stimulated by molecular oxygen with stoichiometric production of hydrogen peroxide and 3-keto-1,4-diene-steroid) [Kreit 2019]
Inhibitors (-) in Gordonia rubripertincta: 1-Androstene-3,17-dione [Itagaki 1990a]; estrone [Itagaki 1990a]
KM in Gordonia rubripertincta: 0.0063 mM for 11beta-hydroxytestosterone (i.e. 4-androstene-11beta,17beta-diol-3-one) [Itagaki 1990a]; 0.0064 mM for 11-deoxy-17alpha-hydroxycorticosterone (i.e. 4-pregnene-17alpha,21-diol-3,20-dione) [Itagaki 1990a]; 0.0066 mM for androsterone (i.e. 4-androstene-3,11,17-trione) [Itagaki 1990a]; 0.0083 mM for 19-nortestosterone (4-estren-17beta-ol-3one) [Itagaki 1990a]; 0.0089 mM for 19-nor-4-androstene-3,17-dione (i.e. 4-estren-3,17-dione) [Itagaki 1990a]; 0.0143 mM for testololactone (i.e. 17alpha-oxo-D-homo-1,4-androstadiene-3,17-dione) [Itagaki 1990a]; 0.0196 mM for 11alpha-hydroxyprogesterone (i.e. 4-pregnene-11alpha-ol-3,20-dione, 11beta-hydroxy-4-androstene-3,17-dione, 4-estren-3,17-dione) [Itagaki 1990a]; 0.0204 mM for corticosterone (i.e. 4-pregnene-11beta,21-diol-3,20-dione) [Itagaki 1990a]; 0.021 mM for 4-androstene-3,17-dione [Itagaki 1990a]; 0.0256 mM for cortisone (i.e. 4-pregnene-17alpha,21diol-3,11,20-trione) [Itagaki 1990a]; 0.0385 mM for hydrocorticosterone (i.e. 4-pregnene-11beta,17alpha,21-triol-3,20-dione) [Itagaki 1990a]
Specific activity in Gordonia rubripertincta: 113 µmol/min/mg [Itagaki 1990a]
Function in Gordonia rubripertincta: physiological function (aerobic degradation of the sterol tetracyclic nucleus by microorganisms comprises the catabolism of A/B-rings, followed by that of C/D-rings. B-ring rupture at the C9,10-position is a key step involving 3-ketosteroid DELTA1-dehydrogenase (KstD) and 3-ketosteroid 9alpha-hydroxylase (KstH). Their activities lead to the aromatization of C4,5-en-containing A-ring causing the rupture of B-ring. C4,5alpha-hydrogenated 3-ketosteroid can be produced by the growing microorganism containing a 5alpha-reductase. In this case, the microorganism synthesizes, in addition to KstD and KstH, a 3-ketosteroid DELTA4-(5alpha)-dehydrogenase (Kst4D) in order to produce the A-ring aromatization, and consequently B-ring rupture. KstD and Kst4D are FAD-dependent oxidoreductases. KstH is composed of a reductase and a monooxygenase. This last component is the catalytic unit, it contains a Rieske-[2Fe-2S] center with a non-heme mononuclear iron in the active site. The characterized KstDs are active on 3-ketosteroids containing a short C17-chain or devoid of this chain. C-4,5-hydrogenated 3-ketosteroids are substrates, only if they are of the 5alpha-configuration. The DELTA1-dehydrogenation of 3-keto-4-en-steroid with KstD, purified from Nocardia corallina, is stimulated by molecular oxygen with stoichiometric production of hydrogen peroxide and 3-keto-1,4-diene-steroid. In addition, the purified KstD catalyzes hydrogen transfer from 3-keto-4-ene-steroid (donor) into 3-keto-1,4-dienesteroid (acceptor), e.g. progesterone to 1,4-androstadiene-3,17-dione (ADD). The purified KstD of N. corallina catalyzes efficiently the aromatization of A-ring of 19-nortestosterone and 19-norandrostenedione to produce respectively beta-estradiol and estrone (phenolic compounds). Also, 19-hydroxytestosterone, 19-hydroxyandrostenedione, and 19-oxotestosterone are reported to be substrates for this KstD. Their dehydrogenation produces the respective phenolic steroids. This steroid A-ring aromatization with the isolated KstD is similar to an earlier bioconversion, carried out using microbial cultures on 19-hydroxy-4-stene-3-one. The process of this bioconversion consists of the 19-hydroxystenone side chain cleavage first and second, the A-ring aromatization of the steroid derivative, producing beta-estradiol and/or estrone. Microbial 9alpha-hydroxylation does not occur in the process, due to the C19-hydroxyl group steric hindrance) [Kreit 2019]
Subunits in Gordonia rubripertincta: monomer (1 * 60500, SDS-PAGE) [Itagaki 1990a]
Molecular weight in Gordonia rubripertincta: 60500 Da (SDS-PAGE, gel filtration) [Itagaki 1990a]
pH optimum in Gordonia rubripertincta: 8.5-10 (oxidase reaction) [Itagaki 1990a]; 10 (dehydrogenation, phenazine methosulfate) [Itagaki 1990a]; 8.4 (transhydrogenation reaction) [Kreit 2019]; 8.5-10 (DELTA1-dehydrogenation of 3-keto-4-en-steroid) [Kreit 2019]; 10 (substrate C1,2-dehydrogenation, in presence of phenazine methosulfate (PMS)) [Kreit 2019]
pH range in Gordonia rubripertincta: 7-10.5 (pH 7: about 60% of activity maximum, pH 10.5: about 85% of activity maximum, phenazine methosulfate dehydrogenation) [Itagaki 1990a]; 8-11 (pH 8: about 35% of activity maximum, pH 11: about 25% of activity maximum, oxidase reaction) [Itagaki 1990a]
Temperature optimum in Gordonia rubripertincta: 45 °C (activity increases linearly up to 45°C) [Itagaki 1990a]
Thermal stability in Gordonia rubripertincta: 35 °C (20 min) [Itagaki 1990a]; 52 °C (20 min, 75% loss of activity) [Itagaki 1990a]
Storage in Gordonia rubripertincta: 4°C, 1 week, stable [Itagaki 1990a]
Names used in Gordonia rubripertincta: 3-ketosteroid delta1-dehydrogenase [Kreit 2019]; KstD [Kreit 2019]

References:
[Itagaki 1990a] Itagaki, E.; Wakabayashi, T.; Hatta, T. Purification and characterization of 3-ketosteroid-delta 1-dehydrogenase from Nocardia corallina (1990), Biochim. Biophys. Acta, 1038, 60-67.
[Itagaki 1990b] Itagaki, E.; Hatta, T.; Wakabayashi, T.; Suzuki, K. Spectral properties of 3-ketosteroid-delta 1-dehydrogenase from Nocardia corallina (1990), Biochim. Biophys. Acta, 1040, 281-286.
[Brzostek 2005] Brzostek, A.; Sliwinski, T.; Rumijowska-Galewicz, A.; Korycka-Machala, M.; Dziadek, J. Identification and targeted disruption of the gene encoding the main 3-ketosteroid dehydrogenase in Mycobacterium smegmatis (2005), Microbiology, 151, 2393-2402.
[Wei 2010] Wei, W.; Wang, F.Q.; Fan, S.Y.; Wei, D.Z. Inactivation and augmentation of the primary 3-ketosteroid-DELTA1-dehydrogenase in Mycobacterium neoaurum NwIB-01: biotransformation of soybean phytosterols to 4-androstene-3,17-dione or 1,4-androstadiene-3,17-dione (2010), Appl. Environ. Microbiol., 76, 4578-4582.
[Zhang 2013] Zhang, W.; Shao, M.; Rao, Z.; Xu, M.; Zhang, X.; Yang, T.; Li, H.; Xu, Z. Bioconversion of 4-androstene-3,17-dione to androst-1,4-diene-3,17-dione by recombinant Bacillus subtilis expressing ksdd gene encoding 3-ketosteroid-DELTA1-dehydrogenase from Mycobacterium neoaurum JC-12 (2013), J. Steroid Biochem. Mol. Biol., 135, 36-42.
[Yao 2014] Yao, K.; Xu, L.Q.; Wang, F.Q.; Wei, D.Z. Characterization and engineering of 3-ketosteroid-Delta1-dehydrogenase and 3-ketosteroid-9alpha-hydroxylase in Mycobacterium neoaurum ATCC 25795 to produce 9alpha-hydroxy-4-androstene-3,17-dione through the catabolism of sterols (2014), Metab. Eng., 24, 181-191 .
[Wang 2017] Wang, X.; Feng, J.; Zhang, D.; Wu, Q.; Zhu, D.; Ma, Y. Characterization of new recombinant 3-ketosteroid-DELTA1-dehydrogenases for the biotransformation of steroids (2017), Appl. Microbiol. Biotechnol., 101, 6049-6060 .
[Zhang 2019] Zhang, R.; Xu, X.; Cao, H.; Yuan, C.; Yuminaga, Y.; Zhao, S.; Shi, J.; Zhang, B. Purification, characterization, and application of a high activity 3-ketosteroid-DELTA1-dehydrogenase from Mycobacterium neoaurum DSM 1381 (2019), Appl. Microbiol. Biotechnol., 103, 6605-6616 .
[Kreit 2019] Kreit, J. Aerobic catabolism of sterols by microorganisms key enzymes that open the 3-ketosteroid nucleus (2019), FEMS Microbiol. Lett., 366, fnz173 .
[Zhang 2018] Zhang, R.; Liu, X.; Wang, Y.; Han, Y.; Sun, J.; Shi, J.; Zhang, B. Identification, function, and application of 3-ketosteroid DELTA1-dehydrogenase isozymes in Mycobacterium neoaurum DSM 1381 for the production of steroidic synthons (2018), Microb. Cell Fact., 17, 77 .
[Wojcik 2021] Wojcik, P.; Glanowski, M.; Wojtkiewicz, A.M.; Rohman, A.; Szaleniec, M. Universal capability of 3-ketosteroid ?1-dehydrogenases to catalyze DELTA1-dehydrogenation of C17-substituted steroids (2021), Microb. Cell Fact., 20, 119 .
[D'Arcy 2019] D'Arcy, B.M.; Swingle, M.R.; Schambeau, L.; Pannell, L.; Prakash, A.; Honkanen, R.E. Development of a synthetic 3-ketosteroid DELTA1-dehydrogenase for the generation of a novel catabolic pathway enabling cholesterol degradation in human cells (2019), Sci. Rep., 9, 5969 .
[Qin 2017] Qin, N.; Shen, Y.; Yang, X.; Su, L.; Tang, R.; Li, W.; Wang, M. Site-directed mutagenesis under the direction of in silico protein docking modeling reveals the active site residues of 3-ketosteroid-DELTA1-dehydrogenase from Mycobacterium neoaurum (2017), World J. Microbiol. Biotechnol., 33, 146 .